A KEGG ortholog group

## Pathways
  Chemokine signaling pathway (map04062)
  Necroptosis (map04217)
  Osteoclast differentiation (map04380)
  Toll-like receptor signaling pathway (map04620)
  NOD-like receptor signaling pathway (map04621)
  C-type lectin receptor signaling pathway (map04625)
  JAK-STAT signaling pathway (map04630)
  Th1 and Th2 cell differentiation (map04658)
  Th17 cell differentiation (map04659)
  Prolactin signaling pathway (map04917)
  Thyroid hormone signaling pathway (map04919)
  AGE-RAGE signaling pathway in diabetic complications (map04933)
  Growth hormone synthesis, secretion and action (map04935)
  Leishmaniasis (map05140)
  Toxoplasmosis (map05145)
  Tuberculosis (map05152)
  Hepatitis C (map05160)
  Hepatitis B (map05161)
  Measles (map05162)
  Influenza A (map05164)
  Human papillomavirus infection (map05165)
  Kaposi sarcoma-associated herpesvirus infection (map05167)
  Herpes simplex virus 1 infection (map05168)
  Epstein-Barr virus infection (map05169)
  Coronavirus disease - COVID-19 (map05171)
  Pathways in cancer (map05200)
  Pancreatic cancer (map05212)
  PD-L1 expression and PD-1 checkpoint pathway in cancer (map05235)
  Inflammatory bowel disease (map05321)

## Diseases
  IFN-gamma/IL-12 axis (H00089)
  Chronic mucocutaneous candidiasis (H01109)

## Functional classification
  KEGG Orthology (KO) > Brite Hierarchies > Protein families: genetic information processing > Transcription factors
  Transcription factors > Eukaryotic type > beta-Scaffold factors with minor groove contacts > STAT

Name of this ortholog: signal transducer and activator of transcription 1
KEGG ortholog K11220
Symbol: STAT1

## Genes in model organisms
  Homo sapiens (human): STAT1
  Mus musculus (house mouse): Stat1
  Rattus norvegicus (rat): Stat1
  Danio rerio (zebrafish): stat1a, stat1b

## References
  Schindler C et al. Proteins of transcription factor ISGF-3: one gene encodes the 91-and 84-kDa ISGF-3 proteins that are activated by interferon alpha. Proc Natl Acad Sci U S A 89:7836-9 (1992) PMID:1502203
